# SIN3-HDAC complex-associated factor (gene SINHCAF, UniProt Q9NP50, HMDBP14463); also called Protein FAM60A, Tera protein homolog

Organism: Homo sapiens
Specific function: Subunit of the Sin3 deacetylase complex (Sin3/HDAC), this subunit is important for the repression of genes encoding components of the TGF-beta signaling pathway (PubMed:22865885, PubMed:22984288). Core component of a SIN3A complex (composed of at least SINHCAF, SIN3A, HDAC1, SAP30, RBBP4, OGT and TET1) present in embryonic stem (ES) cells. Promotes the stability of SIN3A and its presence on chromatin and is essential for maintaining the potential of ES cells to proliferate rapidly, while ensuring a short G1-phase of the cell cycle, thereby preventing premature lineage priming (By similarity).
Domains: FAM60A (PF15396)

## Associated metabolites
TGF-beta

## Gene Ontology
Biological process: negative regulation of cell migration; positive regulation of cell proliferation; negative regulation of cell differentiation
Cellular component: Sin3 complex

## References
PMID 14702039, PMID 15489334, PMID 17525332, PMID 16541075, PMID 17974005, PMID 11042152, PMID 15334068, PMID 22865885, PMID 22984288